Relations of Homo sapiens LINC01933 in Comparative Toxicogenomics Database, through Pathway Commons

LINC01933 is affected by Aflatoxin B2 alpha [PMID 30157460]; sodium arsenite [PMID 34032870]; valproic acid [PMID 26272509].